Enzyme: kynurenine---glyoxylate transaminase
EC 2.6.1.63
Class: Transferases > Transferring nitrogenous groups > Transaminases
Systematic name: L-kynurenine:glyoxylate aminotransferase (cyclizing)
Also called: kynurenine-glyoxylate aminotransferase

Reaction:
- (1) L-kynurenine + glyoxylate = kynurenate + glycine + H2O (overall reaction)
- (1a) L-kynurenine + glyoxylate = 4-(2-aminophenyl)-2,4-dioxobutanoate + glycine
- (1b) 4-(2-aminophenyl)-2,4-dioxobutanoate = kynurenate + H2O (spontaneous)
- (2) 3-hydroxy-L-kynurenine + glyoxylate = xanthurenate + glycine + H2O (overall reaction)
- (2a) 3-hydroxy-L-kynurenine + glyoxylate = 4-(2-amino-3-hydroxyphenyl)-2,4-dioxobutanoate + glycine
- (2b) 4-(2-amino-3-hydroxyphenyl)-2,4-dioxobutanoate = xanthurenate + H2O (spontaneous)

Reactions in KEGG:
- L-Kynurenine + Glyoxylate <=> 4-Hydroxy-2-quinolinecarboxylic acid + Glycine + H2O (R12692)
- L-Kynurenine + Glyoxylate <=> 4-(2-Aminophenyl)-2,4-dioxobutanoate + Glycine (R01957)
- 4-(2-Aminophenyl)-2,4-dioxobutanoate <=> 4-Hydroxy-2-quinolinecarboxylic acid + H2O (R03445)
- 3-Hydroxy-L-kynurenine + Glyoxylate <=> Xanthurenic acid + Glycine + H2O (R12693)
- 3-Hydroxy-L-kynurenine + Glyoxylate <=> 4-(2-Amino-3-hydroxyphenyl)-2,4-dioxobutanoate + Glycine (R12694)
- Xanthurenic acid + H2O <=> 4-(2-Amino-3-hydroxyphenyl)-2,4-dioxobutanoate (R03954)

Substrates:
- L-kynurenine; glyoxylate; 4-(2-aminophenyl)-2,4-dioxobutanoate; 3-hydroxy-L-kynurenine; 4-(2-amino-3-hydroxyphenyl)-2,4-dioxobutanoate

Products:
- kynurenate; glycine; H2O; 4-(2-aminophenyl)-2,4-dioxobutanoate; xanthurenate; 4-(2-amino-3-hydroxyphenyl)-2,4-dioxobutanoate

Comment:
- This enzyme, characterized from animals, belongs to a family of aminotransferases some members of which can use other amino acceptors (cf. EC 2.6.1.7, kynurenine---oxoglutarate transaminase). The products, 4-(2-aminophenyl)-2,4-dioxobutanoate and 4-(2-amino-3-hydroxyphenyl)-2,4-dioxobutanoate, are converted to kynurenate and xanthurenate, respectively, by spontaneous reactions.

History:
- EC 2.6.1.63 created 1983

References:
- Harada I et al. Purification and characterization of aromatic-amino-acid-glyoxylate aminotransferase from monkey and rat liver. Hoppe Seylers Z Physiol Chem 359:481-8 (1978) PMID:25837
- Harada I. [Glucagen inducible kynurenine aminotransferase.]. Wakayama Igaku 31:61-68 (1980)
- Han Q et al. 3-Hydroxykynurenine transaminase identity with alanine glyoxylate transaminase. A probable detoxification protein in Aedes aegypti. J Biol Chem 277:15781-7 (2002) PMID:11880382
- Rossi F et al. Identification and biochemical characterization of the Anopheles gambiae 3-hydroxykynurenine transaminase. FEBS J 272:5653-62 (2005) PMID:16262702
